MNXR159428: 2-lysophosphatidylethanolamine O-acyl transferase (18:0/20:5(5Z,8Z,11Z,14Z,17Z))

Reaction: Phosphatidylethanolamine(18:0/20:5(5Z,8Z,11Z,14Z,17Z)) + CoA = (5Z,8Z,11Z,14Z,17Z)-eicosapentaenoyl-CoA + 1-octadecanoyl-sn-glycero-3-phosphoethanolamine
Not balanced or not checked.
Compounds:
- Phosphatidylethanolamine(18:0/20:5(5Z,8Z,11Z,14Z,17Z)) (MNXM1093873; biggM:pe180205n3)
- CoA (MNXM727276; chebi:57287), C21H32N7O16P3S, charge -4, SMILES CC(C)(COP(=O)([O-])OP(=O)([O-])OC[C@H]1O[C@@H](N2C=NC3=C2N=CN=C3N)[C@H](O)[C@@H]1OP(=O)([O-])[O-])[C@@H](O)C(=O)NCCC(=O)NCCS
- (5Z,8Z,11Z,14Z,17Z)-eicosapentaenoyl-CoA (MNXM1105681; chebi:73862), C41H60N7O17P3S, charge -4, SMILES CC/C=C\C/C=C\C/C=C\C/C=C\C/C=C\CCCC(=O)SCCNC(=O)CCNC(=O)[C@H](O)C(C)(C)COP(=O)([O-])OP(=O)([O-])OC[C@H]1O[C@@H](N2C=NC3=C2N=CN=C3N)[C@H](O)[C@@H]1OP(=O)([O-])[O-]
- 1-octadecanoyl-sn-glycero-3-phosphoethanolamine (MNXM722840; chebi:75036), C23H48NO7P, charge 0, SMILES CCCCCCCCCCCCCCCCCC(=O)OC[C@@H](O)COP(=O)([O-])OCC[NH3+]

The same reaction in each source database:
- BiGG LPEAT_STC_EPA_sn2_c (2-lysophosphatidylethanolamine O-acyl transferase (18:0/20:5(5Z,8Z,11Z,14Z,17Z))): Coenzyme A + Phosphatidylethanolamine(18:0/20:5(5Z,8Z,11Z,14Z,17Z)) = Timnodonyl coenzyme A + 1-Acyl-sn-glycero-3-phosphoethanolamine (n-C18:0)
